MNXR163075: Metabolism (Formation/Degradation) of TrpLeuVal

Reaction: L-leucine + L-valine + L-tryptophan = Tryptophanyl-Leucyl-Valine + 2 H2O
Mass and charge balanced.

The same reaction in each source database:
- BiGG TRPLEUVALr (Metabolism (Formation/Degradation) of TrpLeuVal): L-Leucine + L-Tryptophan + L-Valine = 2 H2O H2O + Tryptophanyl-Leucyl-Valine
